MNXR176752: RXN-2223.c

Reaction: glucoiberin (MNXM740885) = (Z)-3-hydroxypropyl glucosinolate (MNXM8117)
Not balanced or not checked.
Compounds:
- glucoiberin (MNXM740885; metacycM:3-METHYLSULFINYLPROPYL-GLUCOSINOLATE), C11H20NO10S3, charge -1, SMILES CS(=O)CCC/C(=N/OS(=O)(=O)[O-])S[C@@H]1O[C@H](CO)[C@@H](O)[C@H](O)[C@H]1O
- (Z)-3-hydroxypropyl glucosinolate (MNXM8117; chebi:183090), C10H18NO10S2, charge -1, SMILES O=S(=O)([O-])O/N=C(/CCCO)S[C@@H]1O[C@H](CO)[C@@H](O)[C@H](O)[C@H]1O

The same reaction in each source database:
- ModelSEED rxn23786 (RXN-2223.c): Glucoiberin = 3-hydroxypropyl-glucosinolate
